Text mining of the figure suggests these Homo sapiens genes: CX3CR1, CX3CL1, TNF, CCL4, CCR2, CCL2

Caption: The inflammatory response in epilepsy involves various cell types in the central nervous system. Activated microglia release inflammatory mediators, such as IL-1α, TNF, and component C1q, whereas leukocytes can release CCL4, TNF, and IL-6, triggering a cascade of inflammatory responses. Microglia and astrocytes mutually activate each other via the C3 complement system, whereas microglia interact with neurons through MPC mediated by the CX3CL1/CX3CR1 pathway. Astrocytes accumulate albumin through TGF-β receptors and subsequently release additional IL-6. The damaged endothelium releases CCL2, attracting monocytes and further disrupting the blood–brain barrier. Astrocytes release large amounts of neurotransmitters, such as glutamate and serine, creating a high extracellular glutamate environment. Inflammatory mediators, such as IL-1α, function with neurons to induce neuronal ictal discharge. Inflammation in epilepsy leads to seizures and neuronal damage, which in turn promotes inflammation
Paper: Analysis of the Immunoinflammatory Microenvironment Characteristics of Epilepsy Based on Single-Cell Transcriptomics. Yutong Chen, et al. J Inflamm Res. 2026;19(NA). PMC12998890, F1
Pathway figure: Inflammatory response in epilepsy involves various cell types in the central nervous system
